# PBRM1 (polybromo 1)

Organism: Homo sapiens
Source: CollecTRI2
Regulator class: DNA-binding transcription factor
Content: signed links from curated resources and from text mining of abstracts (ExTRI2); counts in brackets are statements of an increase or a decrease

Activated targets (27):
- CDH2 (cadherin 2): ExTRI2; PMID 31212728
- CDKN1A (cyclin dependent kinase inhibitor 1A): ExTRI2, SIGNOR (6 up, 3 down); PMID 18339845, 26992241, 35902118
- CRABP2 (cellular retinoic acid binding protein 2): ExTRI2, SIGNOR (2 up, 0 down); PMID 15601824
- CSF2 (colony stimulating factor 2): ExTRI2 (2 up, 0 down); PMID 8289796
- EPCAM (epithelial cell adhesion molecule): ExTRI2; PMID 31212728
- G6PD (glucose-6-phosphate dehydrogenase): ExTRI2; PMID 34163028
- IDO1 (indoleamine 2,3-dioxygenase 1): ExTRI2; PMID 35127252, 36445328
- IFNGR2 (interferon gamma receptor 2): ExTRI2; PMID 32358509
- IRF1 (interferon regulatory factor 1): ExTRI2; PMID 36445328, 37428871
- IRF9 (interferon regulatory factor 9): ExTRI2; PMID 30355451
- ISG15 (ISG15 ubiquitin like modifier): ExTRI2; PMID 35127252, 36445328
- MTOR (mechanistic target of rapamycin kinase): ExTRI2; PMID 28765116
- PCNA (proliferating cell nuclear antigen): ExTRI2; PMID 18339845
- PHGDH (phosphoglycerate dehydrogenase): ExTRI2; PMID 34163028
- PRKCI (protein kinase C iota): ExTRI2; PMID 29551772
- PRPF8 (pre-mRNA processing factor 8): ExTRI2 (2 up, 0 down); PMID 28110426
- PTGES (prostaglandin E synthase): ExTRI2; PMID 35127252
- RARB (retinoic acid receptor beta): SIGNOR (2 up, 0 down); PMID 15601824
- RRM1 (ribonucleotide reductase catalytic subunit M1): ExTRI2; PMID 35018236
- RRM2 (ribonucleotide reductase regulatory subunit M2): ExTRI2 (2 up, 0 down); PMID 35018236
- S100A13 (S100 calcium binding protein A13): ExTRI2, SIGNOR (2 up, 0 down); PMID 15601824
- SERPINB9 (serpin family B member 9): ExTRI2; PMID 35127252
- SLC7A11 (solute carrier family 7 member 11): ExTRI2; PMID 34163028
- STAT1 (signal transducer and activator of transcription 1): ExTRI2; PMID 36445328
- TGFB1 (transforming growth factor beta 1): ExTRI2; PMID 31212728
- TGFBR2 (transforming growth factor beta receptor 2): ExTRI2; PMID 32348751
- TP53 (tumor protein p53): ExTRI2 (2 up, 0 down); PMID 20660729, 26178300, 32391422, 31863007

Repressed targets (18):
- ALDH1A1 (aldehyde dehydrogenase 1 family member A1): ExTRI2 (0 up, 3 down); PMID 35412614
- CCNB1 (cyclin B1): ExTRI2 (0 up, 2 down); PMID 25978027
- CD274 (CD274 molecule): ExTRI2; PMID 35165282
- EPAS1 (endothelial PAS domain protein 1): ExTRI2; PMID 29095068
- FLT1 (fms related receptor tyrosine kinase 1): ExTRI2; PMID 29095068
- HIF1A (hypoxia inducible factor 1 subunit alpha): ExTRI2 (2 up, 1 down); PMID 35672925, 34200988, 28329682
- IFIH1 (interferon induced with helicase C domain 1): ExTRI2 (0 up, 3 down); PMID 28940253, 36445328
- IFNA1 (interferon alpha 1): ExTRI2 (1 up, 2 down); PMID 25487526, 33577621, 22674996
- IL10 (interleukin 10): ExTRI2, NTNU Curated (0 up, 4 down); PMID 22336179
- KDR (kinase insert domain receptor): ExTRI2; PMID 29095068
- LMNA (lamin A/C): ExTRI2; PMID 37749865
- MIR222 (microRNA 222): ExTRI2; PMID 28382020
- MIR339 (microRNA 339): ExTRI2; PMID 28382020
- MIR375 (microRNA 375): ExTRI2 (0 up, 2 down); PMID 28382020
- PRKAA1 (protein kinase AMP-activated catalytic subunit alpha 1): ExTRI2; PMID 33157048
- STAT3 (signal transducer and activator of transcription 3): ExTRI2; PMID 28329682
- TXNRD1 (thioredoxin reductase 1): ExTRI2; PMID 31430859
- VEGFA (vascular endothelial growth factor A): ExTRI2 (0 up, 2 down); PMID 33177244, 29095068

Targets with no sign in the literature, given a positive sign by the database's default rules (10):
- PARP1 (poly(ADP-ribose) polymerase 1): ExTRI2; PMID 34627641
- NEU1 (neuraminidase 1): ExTRI2; PMID 31366399
- CCNL2 (cyclin L2): ExTRI2; PMID 25978027
- ACSL1 (acyl-CoA synthetase long chain family member 1): ExTRI2; PMID 36529627
- EZH2 (enhancer of zeste 2 polycomb repressive complex 2 subunit): ExTRI2; PMID 32093567
- RIGI (RNA sensor RIG-I): ExTRI2; PMID 36445328
- PKP2 (plakophilin 2): ExTRI2; PMID 28169297
- ADIRF-AS1 (ADIRF antisense RNA 1): ExTRI2; PMID 36261012
- GATM (glycine amidinotransferase): ExTRI2; PMID 35625960
- NCAM1 (neural cell adhesion molecule 1): ExTRI2; PMID 33165423
